HTR1D-S1PR1 complex
Homo sapiens, CORUM

Synonyms: HTR1D-EDG1 complex
Functions: sphingosine-1-phosphate receptor signaling pathway; G protein-coupled receptor signaling pathway; serotonin receptor signaling pathway
Cell line: HEK-293 cells
Purification: coimmunoprecipitation
Reference: PMID 11854302

Subunits (2):
- HTR1D (5-hydroxytryptamine receptor 1D): 5-hydroxytryptamine receptor 1D
- S1PR1 (sphingosine-1-phosphate receptor 1): Sphingosine 1-phosphate receptor 1
